Organism: Homo sapiens
EC: 1.8.-.-, 1.8.5.1
Location: Cell membrane; Nucleus; Cytoplasm; Nucleus membrane; Single-pass membrane protein (Probable); Single-pass membrane protein (Probable)
General function: Involved in voltage-gated chloride channel activity
Specific function: Can insert into membranes and form chloride ion channels. Channel activity depends on the pH. Membrane insertion seems to be redox-regulated and may occur only under oxydizing conditions. Involved in regulation of the cell cycle

Associated metabolites:
Chloride ion

Gene Ontology:
Component: membrane; cell part
Function: transmembrane transporter activity; transporter activity; chloride channel activity; substrate-specific transmembrane transporter activity; ion transmembrane transporter activity; ion channel activity; anion channel activity; voltage-gated chloride channel activity
Process: inorganic anion transport; anion transport; ion transport; transport; establishment of localization; chloride transport

References:
PMID 14574404, PMID 15489334, PMID 19608861, PMID 19413330, PMID 14656967, PMID 10384126, PMID 12163479, PMID 9139710, PMID 10191309, PMID 10834939, PMID 11195932, PMID 10793131, PMID 11940526, PMID 11978800, PMID 12681486, PMID 18850721, PMID 11551966, PMID 14613939

Protein: Chloride intracellular channel protein 1 (gene CLIC1, UniProt O00299, HMDBP08190, locus 6p21.3); also called Chloride channel ABP, NCC27, Nuclear chloride ion channel 27, Regulatory nuclear chloride ion channel protein, hRNCC